Emerging Role of the Double-Edged Impact of Arachidonic Acid-Derived Eicosanoids in the Neuroinflammatory Background of Depression
The Emerging Role of the Double-Edged Impact of Arachidonic Acid-Derived Eicosanoids in the Neuroinflammatory Background of Depression. Magdalena Regulska, et al. Curr Neuropharmacol. 2021 Feb;19(2):278-293. PMC8033972, F3

The biased agonism is ligand-dependent selective activation of FPR2/ALX to interact with many structurally diverse agents. The binding of both pro-resolving ligands, including endogenous: lipoxin A4 (LXA4), 15-epi-lipoxin A4 (AT-LXA4) or new synthetic (e.g., MR39, BML-111, MMK-1) as well as pro-inflammatory: serum amyloid A (SAA), amyloid β (Aβ) or prion protein (PrP) to FPR2/ALX induces contrasting effects on inflammatory pathway activation and immune response. The biased signalling can provide a new method for shifting pro-inflammatory to anti-inflammatory pathways and in this way improve efficiency of RoI. (A higher resolution / colour version of this figure is available in the electronic copy of the article).
